One subsystem of iAM_Pc455, a genome-scale metabolic model of Plasmodium cynomolgi strain B: 1 reaction.
The model file names no subsystems; reactions are grouped by the subsystem or pathway that their identifiers have in BiGG, VMH, KEGG or MetaCyc, so a group may be only a fragment of its pathway.

- CO2 + H2O <-> H+ + Bicarbonate in the cytosol. HCO3 equilibration reaction (EC 4.2.1.1), no gene assigned.

Subsystem: Butanoate metabolism